MNXR144687: Cell wall biosynthesis

Reaction: 1000 Cell wall of B. subtilis + 488.28 Peptidoglycan polymer (n-1 subunits) = 14.5 Minor teichoic acid (acetylgalactosamine glucose phosphate, n=30) + 453 Peptidoglycan polymer (n subunits) + 11.2 glycerol teichoic acid (n=45), linked, D-ala substituted + 8.08 glycerol teichoic acid (n=45), linked, glucose substituted + 16 glycerol teichoic acid (n=45), linked, unsubstituted
Not balanced or not checked.
Compounds:
- Cell wall of B. subtilis (MNXM16624; seedM:cpd15664)
- Peptidoglycan polymer (n-1 subunits) (MNXM5258; seedM:cpd15666)
- Minor teichoic acid (acetylgalactosamine glucose phosphate, n=30) (MNXM5305; biggM:tcam)
- Peptidoglycan polymer (n subunits) (MNXM7630; seedM:cpd15665)
- glycerol teichoic acid (n=45), linked, D-ala substituted (MNXM8673; seedM:cpd15668)
- glycerol teichoic acid (n=45), linked, glucose substituted (MNXM8674; seedM:cpd15669)
- glycerol teichoic acid (n=45), linked, unsubstituted (MNXM8675; seedM:cpd15667)

The same reaction in each source database:
- ModelSEED rxn10198 (Cell wall biosynthesis): 0.0145 tcam + 0.453 Peptidoglycan polymer (n subunits) + 0.016 glycerol teichoic acid (n=45), linked, unsubstituted + 0.0112 glycerol teichoic acid (n=45), linked, D-ala substituted + 0.00808 glycerol teichoic acid (n=45), linked, glucose substituted = Cell wall of B. subtilis + 0.48828 Peptidoglycan polymer (n-1 subunits)
